Organism: Homo sapiens
Source: HGNC, mainclass

Members (5):
1. UBQLN1, UBQLN2, UBQLN3, UBQLN4, UBQLNL

Category: Ubiquilin family